Acetylpseudotropine (cpd09204) in ModelSEED biochemistry

formula C10H18NO2, charge 1, mass 183.0; SMILES CC(=O)OC1CC2CCC(C1)[NH+]2C; InChIKey MDIDMOWWLBGYPG-UHFFFAOYSA-O

KEGG C12453

Formed in:
- Pseudotropine <=> Acetylpseudotropine (rxn04567, EC 2.3.1.-)
- Acetyl-CoA + Pseudotropine <=> CoA + Acetylpseudotropine (rxn14287, EC 2.3.1.186)